TYW3
Organism: Homo sapiens
Identifier: Q6IPR3
Protein name: tRNA wybutosine-synthesizing protein 3 homolog

Regulation collected from pathway and interaction resources:
- AR (Androgen receptor) regulates transcription of TYW3 [HTRIdb; PMID 20610535]

Intercellular roles and location: intracellular